MNXR179194: Dipeptide transport (ala-thr) (extracellular to periplasm)

Reaction: L-ala-L-thr (MNXM527718) [side 1] = L-ala-L-thr (MNXM527718) [side 2]
Mass and charge balanced. Transport between compartments.

The same reaction in each source database:
- ModelSEED rxn30271 (Dipeptide transport (ala-thr) (extracellular to periplasm); DIPEPATtex; Dipeptide transport (ala-thr)): L-ala-L-thr [inside] = L-ala-L-thr [outside]
